# Inosine-5'-monophosphate dehydrogenase (gene IMPDH1, UniProt A0JNA3, BMDBP01003)

Organism: Bos taurus
Type: enzyme
EC: 1.1.1.205
General function: Nucleotide transport and metabolism
Specific function: Inosine 5'-phosphate + NAD(+) + H(2)O = xanthosine 5'-phosphate + NADH

## Pathways
Purine Metabolism (SMP0087239); XMP biosynthesis via de novo pathway; XMP from IMP: step 1/1

## Associated metabolites
Inosinic acid; Inosine triphosphate; Potassium; NAD; NADH; Xanthylic acid